One subsystem of iAM_Pc455, a genome-scale metabolic model of Plasmodium cynomolgi strain B: 2 reactions.
The model file names no subsystems; reactions are grouped by the subsystem or pathway that their identifiers have in BiGG, VMH, KEGG or MetaCyc, so a group may be only a fragment of its pathway.

- 6-Amino-2-oxohexanoate → Delta1-Piperideine-2-carboxylate + H2O in the cytosol. PPD2CSPp spontaneous cyclization reaction, no gene assigned.
- 5-Aminopentanoate + 2-Oxoglutarate ⇌ L-Glutamate + 5-Oxopentanoate in the cytosol. 5-aminopentanoate:2-oxoglutarate aminotransferase (EC 2.6.1.48), no gene assigned.

Subsystem: Lysine metabolism